MNXR137807: Proline dehydrogenase

Reaction: L-glutamate 5-semialdehyde + FADH2 + 2 H(+) = L-proline + FAD + H2O
Mass and charge balanced.

The same reaction in each source database:
- ModelSEED rxn13895 (Proline dehydrogenase; PUTA): H2O + FAD + L-Proline = L-Glutamate5-semialdehyde + FADH2
